A KEGG ortholog group

Reactions catalysed:
  5,6-Dihydrouracil + NAD+ <=> Uracil + NADH + H+ (R00977)
  5,6-Dihydrothymine + NAD+ <=> Thymine + NADH + H+ (R01414)
  (R)-5,6-Dihydrothymine + NAD+ <=> Thymine + NADH + H+ (R11026)

Pathways:
  Pyrimidine metabolism (map00240)
  beta-Alanine metabolism (map00410)
  Pantothenate and CoA biosynthesis (map00770)
  Metabolic pathways (map01100)

Modules:
  Pyrimidine degradation, uracil => beta-alanine, thymine => 3-aminoisobutanoate (M00046)

Functional classification:
  Enzymes > 1. Oxidoreductases > 1.3  Acting on the CH-CH group of donors > 1.3.1  With NAD+ or NADP+ as acceptor > 1.3.1.1  dihydropyrimidine dehydrogenase (NAD+)

This ortholog is dihydropyrimidine dehydrogenase (NAD+) subunit PreA.
KEGG ortholog K17723
Symbol: preA
EC: 1.3.1.1

Genes in model organisms:
  Escherichia coli K-12 MG1655: preA
  Pseudomonas aeruginosa PAO1: PA0439

Cross-references:
  COG: COG0167
  GO: 0004159

References:
  Hidese R et al. Escherichia coli dihydropyrimidine dehydrogenase is a novel NAD-dependent heterotetramer essential for the production of 5,6-dihydrouracil. J Bacteriol 193:989-93 (2011) doi:10.1128/JB.01178-10
